JAK/STAT signaling pathway in macrophage polarization
Epigenetic regulatory mechanism of macrophage polarization in diabetic wound healing (Review). Jielin Song, et al. Mol Med Rep. 2025 Jan;31(1). PMC11551531, F4

The JAK/STAT signaling pathway in macrophage polarization. IFN, interferon; IL, interleukin

Candidate Homo sapiens genes, from OCR of the figure and alias matching: SOCS1, STAT3, JAK3, STAT6, SOCS3
